Sex differences in the CRF1 receptor
Sex Differences in the Locus Coeruleus-Norepinephrine System and its Regulation by Stress. Debra A. Bangasser, et al. Brain Res. ;1641(Pt B):177-188. PMC4875880, F3

This schematic depicts sex differences in the CRF1 receptor. The image on the left depicts increased β-arrestin2 binding to the CRF1 receptor (gray) and internalization in a male LC neuron (blue). The image on the right depicts CRF (red circle) binding to the CRF1 receptor (gray), which increases Gs coupling and signaling through the cAMP pathway in a female LC neuron (blue). AC, adenylyl cyclase; ATP, adenosine triphosphate; βarr., β-arrestin2; cAMP, cyclic adenosine monophosphate; PKA, protein kinase A
